SCF E3 ubiquitin ligase complex, FBXL17 variant
Organism: Homo sapiens
Complex Portal accession: CPX-2773
Also called: CRL1-FBXL17 complex; SCF-FBXL17
Assembly: Heterotetramer

E3 ubiquitin ligase which catalyzes the transfer of ubiquitin from an E2 enzyme to a substrate bound to a substrate receptor by promoting the formation of an isopeptide bond between the Ub carboxy-terminus and specific lysine side chains on the substrate. The complex selectively binds and ubiquitylates dimers of proteins containing a BTB/POZ domain of aberrant composition and triggers their clearance by proteasomal degradation. SCF-FBXL17 target proteins include KBTBD8 (Q8NFY9), the substrate-specific adapter of a BCR (BTB-CUL3-RBX1) E3 ubiquitin ligase complex that acts as a regulator of neural crest specification and also SPAST (Q9UBP0) an ATP-dependent polyglutamylated microtubule severing protein.

Properties: The cullin protein (CUL1) acts as an assembly factor that provides a scaffold for assembly of a RING box-domain protein (RBX1), the adaptor protein (SKP1) and a substrate receptor. CUL1 consists of an N-terminal helical region that adopts a long stalk-like structure and binds the SKP1-F box protein, and a C-terminal globular domain that binds RBX1. CUL1 binds the SKP1-F box protein complex through the N-terminal portion of its first cullin repeat interacting with both SKP1 and the F-box motif.

Gene Ontology: SCF ubiquitin ligase complex (GO:0019005); SCF-dependent proteasomal ubiquitin-dependent protein catabolic process (GO:0031146); ubiquitin binding (GO:0043130); ubiquitin protein ligase activity (GO:0061630); neural crest cell differentiation (GO:0014033)

Components:
1. RBX1 (E3 ubiquitin-protein ligase RBX1, UniProt P62877), 1 copy
2. SKP1 (S-phase kinase-associated protein 1, UniProt P63208), 1 copy
3. CUL1 (Cullin-1, UniProt Q13616), 1 copy
4. FBXL17 (F-box/LRR-repeat protein 17, UniProt Q9UF56), 1 copy

EC: 2.3.2.27
PDB structures: 1LDJ
Evidence: biological system reconstruction evidence based on paralogy evidence used in manual assertion (ECO:0005546)
References: PMID 11961546, PMID 15520277, PMID 33234069, PMID 34445249, PMID 30190310